Relations of Homo sapiens SNORD88B in Comparative Toxicogenomics Database, through Pathway Commons

SNORD88B is affected by 17beta-estradiol [PMID 31614463].